Caption: Schematic illustration of different signaling pathway mediated by α3(IV)NC1. α3(IV)NC1 binds to αVβ3 and α3β1 integrins, and inhibits phosphorylation of FAK. Inhibition of FAK activation leads to inhibition of FAK/PI-3K/eIF4E/4E-BP1 cap dependent translation. In addition α3(IV)NC1 inhibits NFκB mediated signaling in hypoxic conditions leading to inhibition of COX-2/VEGF/bFGF expression, resulting in inhibition of hypoxic tumor angiogenesis.
Paper: Signaling Mechanisms of Endogenous Angiogenesis Inhibitors Derived from Type IV Collagen. Akulapalli Sudhakar, et al. Gene Regul Syst Bio. 2007;1:217-226. PMC2759143, F3
Pathway figure: Different signaling pathway mediated by A3(IV)NC1
